Cask-Grip1-Gria2-Mint1 complex
Rattus norvegicus, CORUM

The associations between CASK, PKCepsilon, and RGS4 were up-regulated in the adult brain compared with postnatal day 11 rat brain. In contrast, the associations of CASK with Mint1, GRIP1, and GluR2/3 were down-regulated in the adult brain. These results suggest that CASK protein complex is developmentally regulated by unknown signals.

Functions: neurotransmitter metabolic process
Cell line: brain
Purification: coimmunoprecipitation; mass spectrometry studies of complexes
Reference: PMID 17084383

Subunits (4):
- Apba1 (amyloid beta precursor protein binding family A member 1): Amyloid beta A4 precursor protein-binding family A member 1
- Cask (calcium/calmodulin dependent serine protein kinase): Peripheral plasma membrane protein CASK
- Gria2 (glutamate ionotropic receptor AMPA type subunit 2): Glutamate receptor 2
- Grip1 (glutamate receptor interacting protein 1): Glutamate receptor-interacting protein 1
